Pathway figure: Comparative analysis of pyrimidine metabolites in rd10 vs
Paper: Broad Spectrum Metabolomics for Detection of Abnormal Metabolic Pathways in a Mouse Model for Retinitis Pigmentosa. Ellen R. Weiss, et al. Exp Eye Res. ;184:135-145. PMC6570542, F5

Caption: Comparative analysis of pyrimidine metabolites in rd10 vs. wild type (WT) mice. A selected region of the pyrimidine pathway from the Kyoto Encyclopedia of Genes and Genomes (KEGG) database (http://www.genome.jp/kegg/) demonstrating significant changes in pyrimidine levels in rd10 mice reared in cyclic light and light-adapted (A) and reared in the dark (B) compared to WT mice. Compounds in bold and red lettering represent metabolites found to have significant fold differences between the 2 genotypes with a VIP ≥ 1. The values in parentheses represent fold differences for rd10/WT from . #1, thymidine phosphorylase; #2, thymidine kinase.
